Ortholog: zygote arrest protein 1
KEGG ortholog K18762
Symbol: ZAR1

Functional classification:
KEGG Orthology (KO) > Brite Hierarchies > Protein families: genetic information processing > Messenger RNA biogenesis
Messenger RNA biogenesis > Eukaryotic type > mRNA surveillance and transport factors > mRNA cycle factors > P-body specific factors

Genes in model organisms:
Homo sapiens (human): ZAR1, ZAR1L
Mus musculus (house mouse): Zar1, Zar1l
Rattus norvegicus (rat): Zar1, Zar1l
Danio rerio (zebrafish): zar1, zar1l

References:
Hu J et al. Mouse ZAR1-like (XM_359149) colocalizes with mRNA processing components and its dominant-negative mutant caused two-cell-stage embryonic arrest. Dev Dyn 239:407-24 (2010) PMID:20014101
